Integration of the TGFB1 apoptotic signal by the lipid oxidation end-product 4-hydroxynonenal
TGFβ1 expression in colonic mucosa: modulation by dietary lipids. Fiorella Biasi, et al. Genes Nutr. 2007 Nov;2(2):233-243. PMC2474948, Fig. 1

Integration of the TGFβ1 apoptotic signal by the lipid oxidation end-product 4-hydroxynonenal. TGFβ1 induces apoptosis in epithelial cells through up-regulation of redox-sensitive transcription factors, such as AP-1. This signal may be mediated by either a Smad-dependent or a Smad-independent pathway, which in turn involves activation of JNK signaling. A mechanism is suggested whereby arachidonic acid oxidation products, such as HNE, may contribute to enhancing TGFβ1-induced apoptotis. Besides JNK-mediated transduction, HNE acts on Smad proteins, thereby strengthening this pathway. HNE interaction with the Smad pathway can enhance and sustain JNK signaling through a positive loop. This convergence of signals results in an amplification of TGFβ1-induced apoptotis. AA arachidonic acid; HNE 4-hydroxynonenal; ROS reactive oxygen species; SAPK/JNK stress-activated protein kinase/c-Jun N-terminal kinase; ATF-2 activating transcription factor-2; TGF-β1 transforming growth factor-beta1; SBE STAT (Signal Transduction and Activator of Transcription) binding site

Text mining of the figure suggests these Homo sapiens genes: TGFB1, SMAD7, SMAD4, ATF2
